Diosmin
Rattus norvegicus, Comparative Toxicogenomics Database, MeSH D004145

Interactions in context:
- Diosmin inhibits the reaction [Testosterone Propionate results in increased expression of AR protein] (PMID 31797688)
- Diosmin inhibits the reaction [Lipopolysaccharides results in increased expression of BAD protein] (PMID 21477647)
- [Diosmin co-treated with Lipopolysaccharides] results in increased expression of BCL2 protein (PMID 21477647)
- Diosmin inhibits the reaction [2-Acetylaminofluorene results in increased activity of CASP3 protein] (PMID 23665045)
- Diosmin inhibits the reaction [Acetic Acid results in increased expression of CASP3 protein] (PMID 29187079)
- Diosmin inhibits the reaction [Lipopolysaccharides results in increased activity of CASP3 protein] (PMID 21477647)
- Diosmin inhibits the reaction [2-Acetylaminofluorene results in increased activity of CASP7 protein] (PMID 23665045)
- Diosmin inhibits the reaction [2-Acetylaminofluorene results in increased activity of CASP9 protein] (PMID 23665045)
- Diosmin inhibits the reaction [2-Acetylaminofluorene results in decreased expression of CAT protein] (PMID 23665045)
- Diosmin inhibits the reaction [[Streptozocin co-treated with Niacinamide] results in decreased activity of CAT protein] (PMID 22056647)
- Diosmin inhibits the reaction [Testosterone Propionate results in decreased activity of CAT protein] (PMID 31797688)
- Diosmin inhibits the reaction [2-Acetylaminofluorene results in increased expression of CYP2E1 protein] (PMID 23665045)
- Diosmin inhibits the reaction [2-Acetylaminofluorene results in decreased expression of GSR protein] (PMID 23665045)
- Diosmin inhibits the reaction [Testosterone Propionate results in decreased activity of GSR protein] (PMID 31797688)
- Diosmin inhibits the reaction [Testosterone Propionate results in increased expression of IL6 protein] (PMID 31797688)
- Diosmin inhibits the reaction [Testosterone Propionate results in increased expression of KLK3 protein] (PMID 31797688)
- Diosmin inhibits the reaction [2-Acetylaminofluorene results in increased expression of MKI67 protein] (PMID 23665045)
- Diosmin inhibits the reaction [[Diethylnitrosamine co-treated with 2-Acetylaminofluorene] results in increased expression of MKI67 protein] (PMID 23665045)
- Diosmin inhibits the reaction [Acetic Acid results in increased activity of MPO protein] (PMID 29187079)
- Diosmin inhibits the reaction [[Diethylnitrosamine co-treated with 2-Acetylaminofluorene] results in increased expression of NOS2 protein] (PMID 23665045)
- Diosmin inhibits the reaction [2-Acetylaminofluorene results in increased expression of PCNA protein] (PMID 23665045)
- Diosmin inhibits the reaction [[Diethylnitrosamine co-treated with 2-Acetylaminofluorene] results in increased expression of PCNA protein] (PMID 23665045)
- Diosmin inhibits the reaction [Acetic Acid results in increased expression of PTGS2 protein] (PMID 29187079)
- Diosmin inhibits the reaction [[Diethylnitrosamine co-treated with 2-Acetylaminofluorene] results in increased expression of PTGS2 protein] (PMID 23665045)
- Diosmin inhibits the reaction [Testosterone Propionate results in increased expression of PTGS2 protein] (PMID 31797688)
- Diosmin inhibits the reaction [2-Acetylaminofluorene results in increased expression of TNF protein] (PMID 23665045)
- Diosmin inhibits the reaction [Acetic Acid results in increased expression of TNF protein] (PMID 29187079)
- Diosmin inhibits the reaction [Lipopolysaccharides results in increased expression of TNF protein] (PMID 21477647)
- Diosmin inhibits the reaction [[Diethylnitrosamine co-treated with 2-Acetylaminofluorene] results in increased expression of TP53 protein] (PMID 23665045)
- Diosmin inhibits the reaction [2-Acetylaminofluorene results in increased activity of XDH protein] (PMID 23665045)
- Diosmin inhibits the reaction [Testosterone Propionate results in increased activity of XDH protein] (PMID 31797688)

Effects on cell and tissue processes:
- Diosmin inhibits the reaction [[Acetic Acid affects glutathione metabolic process] which results in decreased abundance of Glutathione], in Colon (PMID 29187079)
- Diosmin inhibits the reaction [[Testosterone Propionate affects glutathione metabolic process] which results in decreased abundance of Glutathione], in Prostate (PMID 31797688)
- Diosmin inhibits the reaction [Testosterone Propionate results in decreased glutathione peroxidase activity], in Prostate (PMID 31797688)
- Diosmin inhibits the reaction [Testosterone Propionate results in decreased glutathione transferase activity], in Prostate (PMID 31797688)
- Diosmin affects inflammatory response, in Liver (PMID 23665045)
- Diosmin inhibits the reaction [Acetic Acid results in increased leukocyte migration involved in inflammatory response], in Colon (PMID 29187079)
- Diosmin inhibits the reaction [[Acetic Acid affects lipid catabolic process] which results in increased abundance of Malondialdehyde], in Colon (PMID 29187079)
- Diosmin inhibits the reaction [[Testosterone Propionate results in increased lipid oxidation] which results in increased abundance of Malondialdehyde], in Prostate (PMID 31797688)
- Diosmin inhibits the reaction [2-Acetylaminofluorene affects positive regulation of cell population proliferation], in Liver (PMID 23665045)
- Diosmin inhibits the reaction [[2-Acetylaminofluorene co-treated with Diethylnitrosamine] affects positive regulation of cell population proliferation], in Liver (PMID 23665045)
- Diosmin results in increased positive regulation of response to drug, in Liver (PMID 30026087)
- [Diosmin results in increased positive regulation of response to drug] which results in increased susceptibility to Sildenafil Citrate, in Liver (PMID 30026087)
- [Sildenafil Citrate results in increased response to flavonoid] which results in increased susceptibility to Diosmin, in Liver (PMID 30026087)
- Diosmin affects response to oxidative stress, in Liver (PMID 23665045)
